Organism: Arabidopsis thaliana
Source: AraCyc PMN 17

Steps:
1. dodecanoate + a reduced [NADPH-hemoprotein reductase] + dioxygen => 12-hydroxylaurate + an oxidized [NADPH-hemoprotein reductase] + H2O (EC 1.14.14)
   enzyme: laurate 12-hydroxylase, encoded by CYP94C1 (AT2G27690); evidence: PMID 17868380. Note: The Arabidopsis enzyme was expressed in yeast. It had highest ω-hydroxylase activity with 9,10-epoxystearic acid, while also metabolized lauric acid (C12:0) and C18 unsaturated fatty acids. The enzyme activity with palmitic acid was low. When assayed with lauric acid, in addition to ω-hydroxylauric acid, a dicarboxylate derivative of lauric acid was detected after prolonged incubation. It indicates that CYP94C1 is capable of oxidizing fatty acids all the way to their dicarboxylate derivatives (so called ω-oxidation pathway).
2. dodecanoate + a reduced [NADPH-hemoprotein reductase] + dioxygen => 11-hydroxydodecanoate + an oxidized [NADPH-hemoprotein reductase] + H2O (EC 1.14.14)
   enzyme: enzyme, encoded by AT3G52970

Genes (2): CYP94C1, CYP76G1

The pathway described above is: ω-hydroxylation of laurate

Identifier: PWY-6468
Pathway class: Unusual Fatty Acid Biosynthesis

Summary:
Supporting evidence for this pathway in Arabidopsis thaliana col: Enzyme(s) that catalyzes one or more of the key reactions in this pathway were predicted in Arabidopsis thaliana col. Summary from MetaCyc:
